Virtual Cell model, repository virtualcell/vcdb: zdl_Brown et al 2011 Analysis of SCA1-SCA2-SCA3 with IC-G2736X Peptide

cloned from 'zdl_Brown et al 2011 Analysis of SCA1-SCA2-SCA3 with IC-G2736X Peptide' owned by user Brown
cloned from 'Brown et al 2010 Analysis of SCA1-SCA2-SCA3 with IC-G2736X Peptide Application' owned by user Sensation
Goals:
1. Create a simple model that: 
a. explains increased sensitivity of IP3R1 for IP3 when the IP3R1 C-terminal tail is bound by mutant huntingtin/ataxin-1/ataxin-2/ataxin-3, as in SCA1, SCA2, SCA3, and HD.
b. describes a mechanism for the neuroprotective effect (specifically via normalized calcium release) of an IP3R1 C-terminal peptide in HD.
c. predicts whether ICpeptide treatment in SCA1, SCA2, and SC3 can normalize calcium release, as in HD.
d. predicts whether ICpeptide treatment in SCA15 and SCA16 can normalize calcium release, by increasing IP3R1 sensitivity to IP3.
e. illustrates that the same ICpeptide can have opposite effects on the net sensitivity of IP3R1 for IP3, and resulting calcium release in SCA1/SCA2/SCA3/HD versus SCA15/SCA16.

Assumptions:
1. Affinity of IP3R1 C-terminal tip (ICt) is greater for mutant proteins (mAtaxin1, mAtaxin2, mAtaxin3, mHuntingtin) than for Protein Phosphatase 1 alpah (PP1a).
2. Affinity of ICpeptide (IC1, IC4, IC10, etc) for mutant proteins and PP1a is greater than the affinity of ICt for the mutant proteins and the phosphatase. This assumption is based on the fact that the ICpeptide is soluble/mobile/freely diffusing, whereas ICt is fixed in the SER membrnae, and is therefore immobile and does not freely diffuse.
3. Affinity of IP3R1 for its ligand, IP3, is proportional to the amount of PP1a-bound ICt.

Predictions:
1. The same ICpeptide may be used as a therapeutic tool for treating various IP3R1-associated ataxias (ataxias in which IP3R1 is less abundant or more sensitive than in wild type mice or unaffected individuals): e.g., SCA1, SCA2, SCA3, HD, SCA15, and SCA16.
2. Treating SCA1, SCA2, and SCA3 mice or individuals with ICpeptide can normalize calcium release, by restoring normal (i.e., decreasing to normal values the) sensitivity of IP3R1 for IP3.
3. Treating SCA15 and SCA16 mice or individuals with ICpeptide can normalize calcium release, by increasing the sensitivity of IP3R1 for its ligand, IP3, in the context of reduced abundance of IP3R1.
4. Various concentrations of ICpeptide will be needed to increase IP3R1 sensitivity in SCA15 and SCA16, based on the levels of reduced abundance.
5. Various concentrations of ICpeptide will be needed to normalize IP3R1 sensitivity and consequently calcium release in SCA1, SCA2, and SCA3, based on the degrees to which IP3R1 sensitivity to IP3 is pathologically increased (dependent on concentration of mutant protein).
6. Greater concentrations of ICpeptide will be needed for SCA1, SCA2, and SCA3 than for SCA15 and SCA16.
7. Relative concentrations of mutant proteins and phosphatase...

Peptides:
IC4 - Q2714-A2749 - specific for PP1alpha
IC10 - F2627-A2749 - HD and PP1alpha
IC-G2736X - D2590-G2736 - specific for HD

Compartments: ER; Extracellular; spine; SM; ER_SM

Species
- ICpeptide_mAtaxin1_spine [spine]: initial 0
- ICpeptide_spine [spine]: initial 4
- Ca_ER [ER]: initial 400
- ERDensity: symbol ERDensity_ER_SM; in ER_SM; initial 1
- IP3_spine [spine]: initial 0.16
- mAtaxin1_spine [spine]: initial 0
- PP1a_spine [spine]: initial 1
- Ca_spine [spine]: initial 0.0499216
- IP3R1_Ct_ER_SM [ER_SM]: initial 5.02923e-05
- IP3R1_Ct_PP1a_ER_SM [ER_SM]: initial 0.99995
- IP3R1_Ct_mAtaxin_ER_SM [ER_SM]: initial 0
- h_ER_SM [ER_SM]: initial 0.800251
- ICpeptide_PP1a_spine [spine]: initial 0
- CG_spine [spine]: initial 374.017
- CGB_spine [spine]: initial 0.982713
- D28kB_spine [spine]: initial 4.16951
- D28kB_D_spine [spine]: initial 4.16951
- r_neck_spine [spine]: initial 0.1
- r_spine_spine [spine]: initial 0.288
- l_neck_spine [spine]: initial 0.66
- D28k_high_D_spine [spine]: initial 73.011
- D28k_high_spine [spine]: initial 73.011
- PABCa_D_spine [spine]: initial 16.3248
- PABCa_spine [spine]: initial 16.3248
- PA_spine [spine]: initial 3.20298
- IP3_D_spine [spine]: initial 0.16
- CGB_D_spine [spine]: initial 0.90382
- Mg_spine [spine]: initial 590
- Ca_D_spine [spine]: initial 0.045
- D28kB_high_D_spine [spine]: initial 6.98896
- PABMg_D_spine [spine]: initial 60.4722
- PA_D_spine [spine]: initial 3.20298
- D28k_spine [spine]: initial 75.8305
- D28kB_high_spine [spine]: initial 6.98896
- D28k_D_spine [spine]: initial 75.8305
- CG_D_spine [spine]: initial 374.096
- Mg_D_spine [spine]: initial 590
- PABMg_spine [spine]: initial 60.4722
- Ca_Extracellular [Extracellular]: initial 1000
- Ca_D_Extracellular [Extracellular]: initial 1000

Reactions
1. PABCa_d: PABCa_spine [spine] => (nothing)
   modifiers: PABCa_D_spine [spine], r_neck_spine [spine], l_neck_spine [spine], r_spine_spine [spine]
   rate = (0.75 * spineBiochemon * D * (PABCa_spine - PABCa_D_spine) * (r_neck_spine ^ 2.0) / l_neck_spine / (r_spine_spine ^ 3.0))
   with D = 43 um2.s-1
   in spine
2. CG_deg: CG_D_spine [spine] => (nothing)
   modifiers: r_neck_spine [spine], CG_spine [spine], l_neck_spine [spine]
   rate = (spineBiochemon * ((D * (r_neck_spine ^ 2.0) * (CG_D_spine - CG_spine) / l_neck_spine / (r_d ^ 2.0) / l_star) + (D * (CG_D_spine - CG_F) / l_star / lc)))
   with D = 15 um2.s-1, CG_F = 140.476 uM, r_d = 1 um, lc = 5.6265 um, l_star = 27.9812 um
   in spine
3. D28kB_deg: D28kB_D_spine [spine] => (nothing)
   modifiers: r_neck_spine [spine], D28kB_spine [spine], l_neck_spine [spine]
   rate = (spineBiochemon * ((D * (r_neck_spine ^ 2.0) * (D28kB_D_spine - D28kB_spine) / l_neck_spine / (r_D ^ 2.0) / l_star) + (D * (D28kB_D_spine - D28kB_F) / l_star / lc)))
   with D = 28 um2.s-1, r_D = 1 um, lc = 5.6265 um, D28kB_F = 4.16951 uM, l_star = 27.9812 um
   in spine
4. PABCa_deg: PABCa_D_spine [spine] => (nothing)
   modifiers: r_neck_spine [spine], PABCa_spine [spine], l_neck_spine [spine]
   rate = (spineBiochemon * ((D * (r_neck_spine ^ 2.0) * (PABCa_D_spine - PABCa_spine) / l_neck_spine / (r_d ^ 2.0) / l_star) + (D * (PABCa_D_spine - PABCa_F) / l_star / lc)))
   with D = 43 um2.s-1, r_d = 1 um, lc = 5.6265 um, l_star = 27.9812 um, PABCa_F = 16.3248 uM
   in spine
5. CD28k_high: Ca_spine [spine] + D28k_high_spine [spine] <=> D28kB_high_spine [spine]
   rate = (((Kf * Ca_spine) * D28k_high_spine) - (Kr * D28kB_high_spine))
   with Kf = (5.5 * spineBiochemon) s-1.uM-1, Kr = (2.6 * spineBiochemon) s-1
   in spine
6. D28kBDbinding: D28k_D_spine [spine] + Ca_D_spine [spine] <=> D28kB_D_spine [spine]
   rate = (((Kf * D28k_D_spine) * Ca_D_spine) - (Kr * D28kB_D_spine))
   with Kf = (43.5 * spineBiochemon) s-1.uM-1, Kr = (35.8 * spineBiochemon) s-1
   in spine
7. CG_Dbinding: Ca_D_spine [spine] + CG_D_spine [spine] <=> CGB_D_spine [spine]
   rate = (((Kf * Ca_D_spine) * CG_D_spine) - (Kr * CGB_D_spine))
   with Kf = (1000.0 * spineBiochemon) s-1.uM-1, Kr = (19000.0 * spineBiochemon) s-1
   in spine
8. PA_deg: PA_D_spine [spine] => (nothing)
   modifiers: r_neck_spine [spine], PA_spine [spine], l_neck_spine [spine]
   rate = (spineBiochemon * ((D * (r_neck_spine ^ 2.0) * (PA_D_spine - PA_spine) / l_neck_spine / (r_d ^ 2.0) / l_star) + (D * (PA_D_spine - PA_F) / l_star / lc)))
   with D = 43 um2.s-1, r_d = 1 um, lc = 5.6265 um, l_star = 27.9812 um, PA_F = 3.20298 uM
   in spine
9. D28kB_high_deg: D28kB_high_D_spine [spine] => (nothing)
   modifiers: r_neck_spine [spine], D28kB_high_spine [spine], l_neck_spine [spine]
   rate = (spineBiochemon * ((D * (r_neck_spine ^ 2.0) * (D28kB_high_D_spine - D28kB_high_spine) / l_neck_spine / (r_D ^ 2.0) / l_star) + (D * (D28kB_high_D_spine - D28kB_high_F) / l_star / lc)))
   with D = 28 um2.s-1, D28kB_high_F = 6.98896 uM, r_D = 1 um, lc = 5.6265 um, l_star = 27.9812 um
   in spine
10. D28k_d: D28k_spine [spine] => (nothing)
   modifiers: D28k_D_spine [spine], r_neck_spine [spine], l_neck_spine [spine], r_spine_spine [spine]
   rate = (0.75 * spineBiochemon * D * (D28k_spine - D28k_D_spine) * (r_neck_spine ^ 2.0) / l_neck_spine / (r_spine_spine ^ 3.0))
   with D = 28 um2.s-1
   in spine
11. CGB_d: CGB_spine [spine] => (nothing)
   modifiers: CGB_D_spine [spine] (lowers the rate), r_neck_spine [spine] (raises the rate), l_neck_spine [spine] (lowers the rate), r_spine_spine [spine] (lowers the rate)
   rate = (0.75 * spineBiochemon * D * (CGB_spine - CGB_D_spine) * (r_neck_spine ^ 2.0) / l_neck_spine / (r_spine_spine ^ 3.0))
   with D = 15 um2.s-1
   in spine
12. Ca_d: Ca_spine [spine] => (nothing)
   modifiers: Ca_D_spine [spine], r_neck_spine [spine], l_neck_spine [spine], r_spine_spine [spine]
   rate = (0.75 * spineBiochemon * D * (Ca_spine - Ca_D_spine) * (r_neck_spine ^ 2.0) / l_neck_spine / (r_spine_spine ^ 3.0))
   with D = 223 um2.s-1
   in spine
13. CG_d: CG_spine [spine] => (nothing)
   modifiers: CG_D_spine [spine], r_neck_spine [spine], l_neck_spine [spine], r_spine_spine [spine]
   rate = (0.75 * spineBiochemon * D * (CG_spine - CG_D_spine) * (r_neck_spine ^ 2.0) / l_neck_spine / (r_spine_spine ^ 3.0))
   with D = 15 um2.s-1
   in spine
14. PA_MgD: Mg_D_spine [spine] + PA_D_spine [spine] <=> PABMg_D_spine [spine]
   rate = (((Kf * Mg_D_spine) * PA_D_spine) - (Kr * PABMg_D_spine))
   with Kf = (0.8 * spineBiochemon) s-1.uM-1, Kr = (25.0 * spineBiochemon) s-1
   in spine
15. IP3_degr: IP3_spine [spine] => (nothing)
   rate = (spineBiochemon * Kdegr * (IP3_spine - IP3_CytosolS))
   with Kdegr = 0.14 s-1, IP3_CytosolS = 0.16 uM
   in spine
16. D28kB_high_d: D28kB_high_spine [spine] => (nothing)
   modifiers: D28kB_high_D_spine [spine], r_neck_spine [spine], l_neck_spine [spine], r_spine_spine [spine]
   rate = (0.75 * spineBiochemon * D * (D28kB_high_spine - D28kB_high_D_spine) * (r_neck_spine ^ 2.0) / l_neck_spine / (r_spine_spine ^ 3.0))
   with D = 28 um2.s-1
   in spine
17. D28k_deg: D28k_D_spine [spine] => (nothing)
   modifiers: r_neck_spine [spine], D28k_spine [spine], l_neck_spine [spine]
   rate = (spineBiochemon * ((D * (r_neck_spine ^ 2.0) * (D28k_D_spine - D28k_spine) / l_neck_spine / (r_D ^ 2.0) / l_star) + (D * (D28k_D_spine - D28k_F) / l_star / lc)))
   with D = 28 um2.s-1, r_D = 1 um, lc = 5.6265 um, l_star = 27.9812 um, D28k_F = 75.8305 uM
   in spine
18. PA_d: PA_spine [spine] => (nothing)
   modifiers: PA_D_spine [spine], r_neck_spine [spine], l_neck_spine [spine], r_spine_spine [spine]
   rate = (0.75 * spineBiochemon * D * (PA_spine - PA_D_spine) * (r_neck_spine ^ 2.0) / l_neck_spine / (r_spine_spine ^ 3.0))
   with D = 43 um2.s-1
   in spine
19. IP3deg: IP3_D_spine [spine] => (nothing)
   modifiers: r_neck_spine [spine], IP3_spine [spine], l_neck_spine [spine]
   rate = (spineBiochemon * ((D * (r_neck_spine ^ 2.0) * (IP3_D_spine - IP3_spine) / l_neck_spine / (r_d ^ 2.0) / l_star) + (D * (IP3_D_spine - IP3_F) / l_star / lc)))
   with D = 283 um2.s-1, r_d = 1 um, lc = 5.6265 um, l_star = 27.9812 um, IP3_F = 0.16 uM
   in spine
20. CGbinding: Ca_spine [spine] + CG_spine [spine] <=> CGB_spine [spine]
   rate = (((Kf * Ca_spine) * CG_spine) - (Kr * CGB_spine))
   with Kf = (1000.0 * spineBiochemon) s-1.uM-1, Kr = (19000.0 * spineBiochemon) s-1
   in spine
21. PP1a bind ICt: IP3R1_Ct_ER_SM [ER_SM] + PP1a_spine [spine] <=> IP3R1_Ct_PP1a_ER_SM [ER_SM]
   rate = (((Kf * IP3R1_Ct_ER_SM) * PP1a_spine) - (Kr * IP3R1_Ct_PP1a_ER_SM))
   with Kf = Kfsize s-1.uM-1, Kr = 0.0005 s-1
   in ER_SM
22. PP1a bind ICpeptide: PP1a_spine [spine] + ICpeptide_spine [spine] <=> ICpeptide_PP1a_spine [spine]
   rate = (((Kf * PP1a_spine) * ICpeptide_spine) - (Kr * ICpeptide_PP1a_spine))
   with Kf = (Kfsizepeptide * ICpeptideon) s-1.uM-1, Kr = (Krsizepeptide * ICpeptideon) s-1
   in spine
23. mAtaxin1 bind ICpeptide: mAtaxin1_spine [spine] + ICpeptide_spine [spine] <=> ICpeptide_mAtaxin1_spine [spine]
   rate = (((Kf * mAtaxin1_spine) * ICpeptide_spine) - (Kr * ICpeptide_mAtaxin1_spine))
   with Kf = (Kfsizemutantpeptide * ICpeptideon) s-1.uM-1, Kr = (Krsizemutantpeptide * ICpeptideon) s-1
   in spine
24. mAtaxin1 bind ICt: IP3R1_Ct_ER_SM [ER_SM] + mAtaxin1_spine [spine] <=> IP3R1_Ct_mAtaxin_ER_SM [ER_SM]
   rate = (((Kf * IP3R1_Ct_ER_SM) * mAtaxin1_spine) - (Kr * IP3R1_Ct_mAtaxin_ER_SM))
   with Kf = Kfsizemutant s-1.uM-1, Kr = 0.001 s-1
   in ER_SM
25. reaction0: h_ER_SM [ER_SM] => (nothing)
   modifier: Ca_spine [spine]
   rate = - ((Kinh - ((Ca_spine + Kinh) * h_ER_SM)) * Kon)
   with Kinh = 0.2 uM, Kon = 2.7 molecules.um-2.uM-1.s-1
   in ER_SM
26. D28kB_d: D28kB_spine [spine] => (nothing)
   modifiers: r_neck_spine [spine], l_neck_spine [spine], r_spine_spine [spine]
   rate = (0.75 * spineBiochemon * D * (D28kB_spine - D28kB_spine) * (r_neck_spine ^ 2.0) / l_neck_spine / (r_spine_spine ^ 3.0))
   with D = 28 um2.s-1
   in spine
27. D28k_high_deg: D28k_high_D_spine [spine] => (nothing)
   modifiers: r_neck_spine [spine], D28k_high_spine [spine], l_neck_spine [spine]
   rate = (spineBiochemon * ((D * (r_neck_spine ^ 2.0) * (D28k_high_D_spine - D28k_high_spine) / l_neck_spine / (r_D ^ 2.0) / l_star) + (D * (D28k_high_D_spine - D28k_high_F) / l_star / lc)))
   with D = 28 um2.s-1, r_D = 1 um, lc = 5.6265 um, l_star = 27.9812 um, D28k_high_F = 73.011 uM
   in spine
28. pulses: (nothing) => IP3_spine [spine]
   rate = (spineBiochemon * spinebiochemIP3stimon * SVR * Js * ((p0 * (t > delta) * exp( - ((t - delta) * Ks))) + (p1 * (t > (tau + delta)) * exp( - ((t - (tau + delta)) * Ks))) + (p2 * (t > ((2.0 * tau) + delta)) * exp( - (Ks * (t - ((2.0 * tau) + delta))))) + (p3 * (t > ((3.0 * tau) + delta)) * exp( - (Ks * (t - ((3.0 * tau) + delta))))) + (p4 * (t > ((4.0 * tau) + delta)) * exp( - (Ks * (t - ((4.0 * tau) + delta))))) + (p5 * (t > ((5.0 * tau) + delta)) * exp( - (Ks * (t - ((5.0 * tau) + delta))))) + (p6 * (t > ((6.0 * tau) + delta)) * exp( - (Ks * (t - ((6.0 * tau) + delta))))) + (p7 * (t > ((7.0 * tau) + delta)) * exp( - (Ks * (t - ((7.0 * tau) + delta))))) + (p8 * (t > ((8.0 * tau) + delta)) * exp( - (Ks * (t - ((8.0 * tau) + delta))))) + (p9 * (t > ((9.0 * tau) + delta)) * exp( - (Ks * (t - ((9.0 * tau) + delta))))) + (p10 * (t > ((10.0 * tau) + delta)) * exp( - (Ks * (t - ((10.0 * tau) + delta))))) + (p11 * (t > ((11.0 * tau) + delta)) * exp( - (Ks * (t - ((11.0 * tau) + delta)))))) / Rs)
   with p0 = 1 1, p1 = 1 1, Rs = 0.288 1, p2 = 1 1, p3 = 1 1, p4 = 1 1, p5 = 1 1, p6 = 1 1, p7 = 1 1, delta = 0 s, Ks = 1.188 s-1, p8 = 1 1, Js = 80 uM.um.s-1, tau = 0.012 s, p9 = 1 1, SVR = 3 um-1, p10 = 1 1, p11 = 1 1
   in spine
29. CGB_deg: CGB_D_spine [spine] => (nothing)
   modifiers: r_neck_spine [spine], CGB_spine [spine], l_neck_spine [spine]
   rate = (spineBiochemon * ((D * (r_neck_spine ^ 2.0) * (CGB_D_spine - CGB_spine) / l_neck_spine / (r_d ^ 2.0) / l_star) + (D * (CGB_D_spine - CGB_F) / l_star / lc)))
   with D = 15 um2.s-1, CGB_F = 19.5243 uM, r_d = 1 um, lc = 5.6265 um, l_star = 27.9812 um
   in spine
30. PA_Mg: PA_spine [spine] + Mg_spine [spine] <=> PABMg_spine [spine]
   rate = (((Kf * PA_spine) * Mg_spine) - (Kr * PABMg_spine))
   with Kf = (0.8 * spineBiochemon) s-1.uM-1, Kr = (25.0 * spineBiochemon) s-1
   in spine
31. CD28k_highDbinding: Ca_D_spine [spine] + D28k_high_D_spine [spine] <=> D28kB_high_D_spine [spine]
   rate = (((Kf * Ca_D_spine) * D28k_high_D_spine) - (Kr * D28kB_high_D_spine))
   with Kf = (5.5 * spineBiochemon) s-1.uM-1, Kr = (2.6 * spineBiochemon) s-1
   in spine
32. PABMg_deg: PABMg_D_spine [spine] => (nothing)
   modifiers: r_neck_spine [spine], PABMg_spine [spine], l_neck_spine [spine]
   rate = (spineBiochemon * ((D * (r_neck_spine ^ 2.0) * (PABMg_D_spine - PABMg_spine) / l_neck_spine / (r_d ^ 2.0) / l_star) + (D * (PABMg_D_spine - PABMg_F) / l_star / lc)))
   with D = 43 um2.s-1, r_d = 1 um, PABMg_F = 60.4722 uM, lc = 5.6265 um, l_star = 27.9812 um
   in spine
33. Ca_deg: Ca_D_spine [spine] => (nothing)
   modifiers: r_neck_spine [spine], Ca_spine [spine], l_neck_spine [spine]
   rate = (spineBiochemon * ((D * (r_neck_spine ^ 2.0) * (Ca_D_spine - Ca_spine) / l_neck_spine / (r_D ^ 2.0) / l_star) + (D * (Ca_D_spine - Ca_F) / l_star / lc)))
   with D = 223 um2.s-1, r_D = 1 um, lc = 5.6265 um, l_star = 27.9812 um, Ca_F = 0.045 uM
   in spine
34. PA_Dbinding: PA_D_spine [spine] + Ca_D_spine [spine] <=> PABCa_D_spine [spine]
   rate = (((Kf * PA_D_spine) * Ca_D_spine) - (Kr * PABCa_D_spine))
   with Kf = (107.0 * spineBiochemon) s-1.uM-1, Kr = (0.95 * spineBiochemon) s-1
   in spine
35. CaD28k_med: D28k_spine [spine] + Ca_spine [spine] <=> D28kB_spine [spine]
   rate = (((Kf * D28k_spine) * Ca_spine) - (Kr * D28kB_spine))
   with Kf = (43.5 * spineBiochemon) s-1.uM-1, Kr = (35.8 * spineBiochemon) s-1
   in spine
36. IP3_d: IP3_spine [spine] => (nothing)
   modifiers: IP3_D_spine [spine], r_neck_spine [spine], l_neck_spine [spine], r_spine_spine [spine]
   rate = (0.75 * spineBiochemon * D * (IP3_spine - IP3_D_spine) * (r_neck_spine ^ 2.0) / l_neck_spine / (r_spine_spine ^ 3.0))
   with D = 283 um2.s-1
   in spine
37. D28k_high_d: D28k_high_spine [spine] => (nothing)
   modifiers: D28k_high_D_spine [spine], r_neck_spine [spine], l_neck_spine [spine], r_spine_spine [spine]
   rate = (0.75 * spineBiochemon * D * (D28k_high_spine - D28k_high_D_spine) * (r_neck_spine ^ 2.0) / l_neck_spine / (r_spine_spine ^ 3.0))
   with D = 28 um2.s-1
   in spine
38. PABMg_d: PABMg_spine [spine] => (nothing)
   modifiers: PABMg_D_spine [spine], r_neck_spine [spine], l_neck_spine [spine], r_spine_spine [spine]
   rate = (0.75 * spineBiochemon * D * (PABMg_spine - PABMg_D_spine) * (r_neck_spine ^ 2.0) / l_neck_spine / (r_spine_spine ^ 3.0))
   with D = 43 um2.s-1
   in spine
39. PA_Ca: PA_spine [spine] + Ca_spine [spine] <=> PABCa_spine [spine]
   rate = (((Kf * PA_spine) * Ca_spine) - (Kr * PABCa_spine))
   with Kf = (107.0 * spineBiochemon) s-1.uM-1, Kr = (0.95 * spineBiochemon) s-1
   in spine
40. IP3_degr1: IP3_D_spine [spine] => (nothing)
   rate = (spineBiochemon * Kdegr * (IP3_D_spine - IP3_CytosolD))
   with IP3_CytosolD = 0.16 uM, Kdegr = 0.14 s-1
   in spine
41. IP3R_flux: Ca_spine [spine] <=> Ca_ER [ER]
   modifiers: ERDensity, h_ER_SM [ER_SM], IP3_spine [spine], IP3R1_Ct_PP1a_ER_SM [ER_SM]
   rate = - (SCAfoldchange * ERDensity_ER_SM * Jmax2 * (1.0 - (Ca_spine / Ca_ER)) * pow((h_ER_SM * IP3_spine * Ca_spine / (IP3_spine + dIP3) / (Ca_spine + Kact)),3.0))
   with Kact = 0.3 uM, dIP3 = (20.0 * IP3R1_Ct_PP1a_ER_SM) uM, Jmax2 = 21000 1.0E-57 m6.mol.item-4.s-1
   in ER_SM
42. SERCA_flux: Ca_spine [spine] <=> Ca_ER [ER]
   modifier: ERDensity (raises the rate)
   rate = (SCAfoldchange * ERDensity_ER_SM * vP * Ca_spine * Ca_spine / ((kP * kP) + (Ca_spine * Ca_spine)))
   with kP = 0.27, vP = 3.75 uM.um3.molecules-1.s-1
   in ER_SM
43. ER_leak_flux: Ca_spine [spine] <=> Ca_ER [ER]
   modifier: ERDensity
   rate = - (ERDensity_ER_SM * vL * (1.0 - (Ca_spine / Ca_ER)))
   with vL = 0.12396 uM.um3.molecules-1.s-1
   in ER_SM
44. flux0: Ca_Extracellular [Extracellular] <=> Ca_spine [spine]
   rate = (spineBiochemon * spinebiochemCFstimon * Jch * (t > t1) * (t < t2) * (Ca_Extracellular - Ca_spine))
   with t1 = 0.1 s, Jch = 1.51685 um.s-1, t2 = 0.105 s
   in SM
45. flux1: Ca_D_Extracellular [Extracellular] <=> Ca_D_spine [spine]
   rate = (spineBiochemon * spinebiochemCFstimon * JchD * (t > t1) * (t < t2) * (Ca_D_Extracellular - Ca_D_spine))
   with JchD = 0.702247 um.s-1, t1 = 0.1 s, t2 = 0.105 s
   in SM

Parameters
spineBiochemon = 1 1; ICpeptideon = 0 uM-1.s-1; Kfsizemutant = 20 1; Kfsize = 10 1; spinebiochemIP3stimon = 1 1; SCAfoldchange = 1 1; spinebiochemCFstimon = 1 1; Kfsizepeptide = 10 1; Kfsizemutantpeptide = 20 1; Krsizepeptid = 0.0005 uM; Krsizepeptide = 0.0005 uM; Krsizemutantpeptide = 0.0005 uM